Abscisate biosynthesis: steps and enzymes across species

Class: Plant hormone biosynthesis. Curated in 8 organisms.

Members:
- Zeaxanthin epoxidase, chloroplastic (EC 1.14.15.21), 8 proteins: all-trans-zeaxanthin + 4 reduced [2Fe-2S]-[ferredoxin] + 2 O2 + 4 H(+) = all-trans-violaxanthin + 4 oxidized [2Fe-2S]-[ferredoxin] + 2 H2O
- 9-cis-epoxycarotenoid dioxygenase NCED1, chloroplastic (EC 1.13.11.51), 1 protein: a 9-cis-epoxycarotenoid + O2 = a 12'-apo-carotenal + 2-cis,4-trans-xanthoxin; 9-cis-violaxanthin + O2 = (3S,5R,6S)-5,6-epoxy-3-hydroxy-5,6-dihydro-12'-apo-beta-caroten-12'-al + 2-cis,4-trans-xanthoxin; 9'-cis-neoxanthin + O2 = (3S,5R,6R)-3,5-dihydroxy-6,7-didehydro-5,6-dihydro-12'-apo-beta-caroten-12'-al + 2-cis,4-trans-xanthoxin
- 9-cis-epoxycarotenoid dioxygenase NCED2, chloroplastic (EC 1.13.11.51), 1 protein: a 9-cis-epoxycarotenoid + O2 = a 12'-apo-carotenal + 2-cis,4-trans-xanthoxin; 9-cis-violaxanthin + O2 = (3S,5R,6S)-5,6-epoxy-3-hydroxy-5,6-dihydro-12'-apo-beta-caroten-12'-al + 2-cis,4-trans-xanthoxin; 9'-cis-neoxanthin + O2 = (3S,5R,6R)-3,5-dihydroxy-6,7-didehydro-5,6-dihydro-12'-apo-beta-caroten-12'-al + 2-cis,4-trans-xanthoxin
- 9-cis-epoxycarotenoid dioxygenase NCED3, chloroplastic (EC 1.13.11.51), 1 protein: a 9-cis-epoxycarotenoid + O2 = a 12'-apo-carotenal + 2-cis,4-trans-xanthoxin; 9-cis-violaxanthin + O2 = (3S,5R,6S)-5,6-epoxy-3-hydroxy-5,6-dihydro-12'-apo-beta-caroten-12'-al + 2-cis,4-trans-xanthoxin; 9'-cis-neoxanthin + O2 = (3S,5R,6R)-3,5-dihydroxy-6,7-didehydro-5,6-dihydro-12'-apo-beta-caroten-12'-al + 2-cis,4-trans-xanthoxin
